# L-cysteine:1D-myo-inositol 2-amino-2-deoxy-alpha-D-glucopyranoside ligase (gene MSHC, UniProt Q9FB57, HMDBP12812); also called L-Cys:GlcN-Ins ligase, Mycothiol ligase, MSH ligase

Organism: Corynebacterium striatum
EC: 6.3.1.13
Specific function: Catalyzes the ATP-dependent condensation of GlcN-Ins and L-cysteine to form L-Cys-GlcN-Ins.
Domains: tRNA-synt_1e (PF01406)

## Associated metabolites
Cysteinyl

## Gene Ontology
Biological process: mycothiol biosynthetic process; tRNA aminoacylation for protein translation
Molecular function: aminoacyl-tRNA ligase activity; cysteine-glucosaminylinositol ligase activity; zinc ion binding; ATP binding

## References
PMID 10732668